Itpa (MGI:MGI:96622)
Organism: Mus musculus
Type: Gene Ontology causal activity model

Annotated activities:
- Itpa has dITP diphosphatase activity [PMID 20081199]
- Itpa acts causally upstream of or within chromosome organization (occurs in fibroblast) [PMID 20081199]
- Itpa acts causally upstream of or within ITP catabolic process (occurs in fibroblast) [PMID 20081199]
- Itpa has nucleoside triphosphate diphosphatase activity [PMID 1914521]